Reaction: methylmalonyl-CoA carboxy-lyase
KEGG reaction R05373

[Equation]
Methylmalonyl-CoA <=> Propanoyl-CoA + CO2

[Compounds]
  CO2 (C00011, CO2)
  Propanoyl-CoA (C00100, C24H40N7O17P3S)
  Methylmalonyl-CoA (C02557, C25H40N7O19P3S)

[Substrate-product pairs]
  Propanoyl-CoA / Methylmalonyl-CoA (RC00097)

[Enzymes]
  malonyl-CoA decarboxylase (EC 4.1.1.9)

[Comment]
  Malonyl-CoA decarboxylase (EryM, Saccharopolyspora erythraea)

[Cross-references]
  RHEA: 27669

[References]
  Hsieh YJ and Kolattukudy PE. Inhibition of erythromycin synthesis by disruption of malonyl-coenzyme A decarboxylase gene eryM in Saccharopolyspora erythraea. J Bacteriol 176:714-24 (1994) PMID:8300527
